Malonyl-CoA biosynthesis in Yersinia pestis bv. Antiqua (strain Angola)

Class: Lipid metabolism

Sub-pathway: malonyl-CoA from acetyl-CoA
Step 1 of 1: Acetyl-coenzyme A carboxylase carboxyl transferase subunit alpha, gene accA (YpAngola_A3419), UniProt A9R380, EC 2.1.3.15
  N(6)-carboxybiotinyl-L-lysyl-[protein] + acetyl-CoA = N(6)-biotinyl-L-lysyl-[protein] + malonyl-CoA [RHEA:54728]
  Location: Cytoplasm
  Function: Component of the acetyl coenzyme A carboxylase (ACC) complex. First, biotin carboxylase catalyzes the carboxylation of biotin on its carrier protein (BCCP) and then the CO(2) group is transferred by the carboxyltransferase to acetyl-CoA to form malonyl-CoA.
  Evidence for the pathway: by sequence model
Step 1 of 1: Acetyl-coenzyme A carboxylase carboxyl transferase subunit beta, gene accD (YpAngola_A0359), UniProt A9R7U5, EC 2.1.3.15
  N(6)-carboxybiotinyl-L-lysyl-[protein] + acetyl-CoA = N(6)-biotinyl-L-lysyl-[protein] + malonyl-CoA [RHEA:54728]
  Cofactors: Zn(2+)
  Location: Cytoplasm
  Evidence for the pathway: by sequence model
